# p-Coumaroyl-CoA + CoA + NAD+ + H2O <=> 4-Hydroxybenzoyl-CoA + Acetyl-CoA + NADH + H+
KEGG reaction R08767

Equation:
p-Coumaroyl-CoA + CoA + NAD+ + H2O <=> 4-Hydroxybenzoyl-CoA + Acetyl-CoA + NADH + H+

Compounds:
- H2O (C00001, H2O)
- NAD+ (C00003, C21H28N7O14P2)
- NADH (C00004, C21H29N7O14P2)
- CoA (C00010, C21H36N7O16P3S)
- Acetyl-CoA (C00024, C23H38N7O17P3S)
- H+ (C00080, H)
- p-Coumaroyl-CoA (C00223, C30H42N7O18P3S)
- 4-Hydroxybenzoyl-CoA (C02949, C28H40N7O18P3S)

Substrate-product pairs:
- NAD+ / NADH (RC00001)
- CoA / 4-Hydroxybenzoyl-CoA (RC00004)
- Acetyl-CoA / p-Coumaroyl-CoA (RC00936)
- p-Coumaroyl-CoA / 4-Hydroxybenzoyl-CoA (RC02968)

Pathways:
- Ubiquinone and other terpenoid-quinone biosynthesis (map00130)
- Biosynthesis of secondary metabolites (map01110)

Comment:
- enzyme not yet characterized
- multi-step reaction
- possibly beta-oxidation (see R02685+R01778+R00391)

References:
- Loscher R and Heide L. Biosynthesis of p-Hydroxybenzoate from p-Coumarate and p-Coumaroyl-Coenzyme A in Cell-Free Extracts of Lithospermum erythrorhizon Cell Cultures. Plant Physiol 106:271-279 (1994) PMID:12232327
- Meganathan R. Ubiquinone biosynthesis in microorganisms. FEMS Microbiol Lett 203:131-9 (2001) PMID:11583838
